Organism: Homo sapiens
Source: CollecTRI2
Regulator class: DNA-binding transcription factor
Content: signed links from curated resources and from text mining of abstracts (ExTRI2); counts in brackets are statements of an increase or a decrease

Activated targets (1):
- CDKN1A (cyclin dependent kinase inhibitor 1A): ExTRI2 (3 up, 0 down); PMID 25245946

Regulator: ZBTB49 (zinc finger and BTB domain containing 49)
